Relations of Homo sapiens UGCG in Comparative Toxicogenomics Database, through Pathway Commons
Gene-to-gene relations here were derived automatically, often by joining two papers through a shared chemical. They need not mean that one gene acts on the other.

UGCG changes the state of NFKB1 [PMID 9973483, 25195822]; PLAT [PMID 11107162, 25195822]; RELA [PMID 9973483, 25195822]; SERPINE1 [PMID 11107162, 25195822]; TP53 [PMID 25195822].
UGCG controls production of ceramide [PMID 25195822].
UGCG has its expression controlled by INS [PMID 28628672]; NOG [PMID 27188386]; TNF [PMID 30547786].
UGCG is affected by (-)-epigallocatechin 3-gallate [PMID 22079256]; 17beta-estradiol [PMID 19619570, 20660070, 20823114, 31614463]; 2,2',4,4',5,5'-hexachlorobiphenyl [PMID 20959002, 34627992]; 2,3,7,8-tetrachlorodibenzodioxine [PMID 17101203, 17942748, 19619570, 19692669, 20106945, 21570461 and 6 more]; 2-palmitoylglycerol [PMID 37199045]; 3,3',4,4',5-pentachlorobiphenyl [PMID 19692669, 29947894]; 3-isobutyl-1-methyl-7H-xanthine [PMID 28628672]; 4,4'-sulfonyldiphenol [PMID 25912373, 28628672]; AM-251 [PMID 16500647]; CD437 [PMID 12958071]; Licochalcone B [PMID 33647349]; Lithium [PMID 26074776]; Mercury [PMID 17547211]; N(alpha)-methyl-L-tryptophan [PMID 31054353]; N,N,N',N'-tetrakis(2-pyridylmethyl)ethylenediamine [PMID 12756304]; N-nitrosodimethylamine [PMID 17547211]; Resveratrol [PMID 20401667, 21500096]; Selenium [PMID 19244175]; Vincristine [PMID 23649840]; Vitamin E [PMID 19244175]; Zinc deficiency [PMID 18593933]; all-trans-retinoic acid [PMID 15498508]; aristolochic acid A [PMID 33212167]; benzo[a]pyrene [PMID 20064835, 20106945, 21569818, 27901495]; benzo[a]pyrene diol epoxide I [PMID 19150397, 20018196].
UGCG is affected by bisphenol A [PMID 21786754, 25181051, 30816183, 30903817, 32528016, 33296240 and 2 more]; bleomycin A2 [PMID 33770205]; bucladesine [PMID 20823114]; cadmium dichloride [PMID 26472689]; chromium atom [PMID 17547211]; cocaine [PMID 15009677, 16710320]; copper(II) sulfate [PMID 19549813]; crocidolite asbestos [PMID 18687144, 25757056]; cyclosporin A [PMID 19770486, 21632981]; dexamethasone [PMID 28628672]; diallyl trisulfide [PMID 34995734]; dioxygen [PMID 20880076, 26516004]; dorsomorphin [PMID 27188386]; doxorubicin [PMID 16404146, 18245173, 19277126, 29803840]; fumonisin B1 [PMID 18245173]; geldanamycin [PMID 26705709]; heroin [PMID 16710320]; hexadecanoic acid [PMID 30547786]; hydroquinone [PMID 31256213]; indometacin [PMID 16984733, 28628672]; leflunomide [PMID 28988120]; lithium chloride [PMID 15711924]; medroxyprogesterone acetate [PMID 20823114]; methylmercury chloride [PMID 28001369]; mocetinostat [PMID 33770205].
UGCG is affected by oleic acid [PMID 30547786]; paracetamol [PMID 21420995]; phenobarbital [PMID 19159669]; phenol [PMID 17547211]; phenylmercury acetate [PMID 26272509, 27188386]; polychlorobiphenyl [PMID 21334430]; potassium chromate [PMID 22079256]; potassium dichromate [PMID 17547211]; progesterone [PMID 20660070]; quercetin [PMID 21632981]; silicon dioxide [PMID 25351596, 25895662]; sunitinib [PMID 31533062]; tacedinaline [PMID 33770205]; tamibarotene [PMID 15498508]; temozolomide [PMID 31758290]; testosterone enanthate [PMID 17440010]; thimerosal [PMID 27188386]; trichostatin A [PMID 26705709, 28542535]; urethane [PMID 28818685]; valproic acid [PMID 23179753, 27188386, 28001369]; vorinostat [PMID 27188386, 33770205]; zinc sulfate [PMID 12756304].